MNXR164549: reaction in the MetaNetX namespace

Reaction: a [reduced DsbC protein] (MNXM1134911) [side 1] + an oxidized thioredoxin (MNXM729078) [side 2] = an [oxidized DsbC protein] (MNXM1134921) [side 1] + a reduced thioredoxin (MNXM741335) [side 2]
Mass and charge balanced. Transport between compartments.
Compounds:
- a [reduced DsbC protein] (MNXM1134911; metacycM:a-reduced-DsbC-protein), C10H14N4O4S2*4, charge 0, SMILES [*]N[C@@H](CS)C(=O)N[C@@H]([*])C(=O)N[C@@H]([*])C(=O)N[C@@H](CS)C([*])=O
- an oxidized thioredoxin (MNXM729078; metacycM:Ox-Thioredoxin), C10H12N4O4S2*4, charge 0, SMILES [*]NC1CSSCC(C([*])=O)NC(=O)C([*])NC(=O)C([*])NC1=O
- an [oxidized DsbC protein] (MNXM1134921; metacycM:an-oxidized-DsbC-protein), C10H12N4O4S2*4, charge 0, SMILES [*]N[C@H]1CSSC[C@@H](C([*])=O)NC(=O)[C@H]([*])NC(=O)[C@H]([*])NC1=O
- a reduced thioredoxin (MNXM741335; metacycM:Red-Thioredoxin), C10H14N4O4S2*4, charge 0, SMILES [*]NC(CS)C(=O)NC([*])C(=O)NC([*])C(=O)NC(CS)C([*])=O

The same reaction in each source database:
- MetaCyc RXN-20017: an [oxidized DsbC protein] [outside] + a reduced thioredoxin 1 [inside] => a [reduced DsbC protein] [outside] + an oxidized thioredoxin 1 [inside]
